ETC and ATP synthase are required for normal eye development
A Genetic Screen Using the Drosophila melanogaster TRiP RNAi Collection To Identify Metabolic Enzymes Required for Eye Development. Rose C. Pletcher, et al. G3 (Bethesda). 2019 Jul;9(7):2061-2070. PMC6643872, F2

The ETC and ATP synthase are required for normal eye development. (Top) A diagram illustrating the ETC and ATP synthase within the inner mitochondrial membrane. (Below) Individual subunits are listed in boxes and organized by complex. Yellow-shaded boxes indicate that at least one RNAi transgene targeting the subunit induced a phenotype. Gray-shaded boxes indicate that none of the RNAi transgenes targeting this subunit induced a phenotype. Corresponding data can be found in Table S4. Diagram is a modified from the illustration presented on the KEGG website for pathway dme00190.

Automatic matches of the figure's words to Drosophila melanogaster gene names (unchecked): thi, mt:ND1, mt:ND2, mt:ND3, mt:ND4, mt:ND4L, mt:ND5, mt:ND6, SdhA, SdhB, SdhC, SdhD, mt:Cyt-b, mt:CoI, mt:CoII, mt:CoIII, COX4, COX5B, COX6B, COX7A, COX7C, COX8, Cox10, Cox11, Cox17, fh
Automatic matches of the figure's words to Homo sapiens gene names (unchecked): MT-ND1, MT-ND2, MT-ND3, MT-ND4, MT-ND4L, MT-ND5, MT-ND6, NDUFS1, NDUFS2, NDUFS3, NDUFS4, NDUFS5, NDUFS6, NDUFS7, NDUFS8, NDUFA1, NDUFA2, COXFA4, NDUFA5, NDUFA6, NDUFA7, NDUFA8, NDUFA9, NDUFA10, NDUFAB1, NDUFA11, NDUFA12, NDUFA13, NDUFB1, NDUFB2, NDUFB3, NDUFB4, NDUFB5, NDUFB6, NDUFB7, NDUFB8, NDUFB9, NDUFB10, NDUFB11, NDUFC2, NDUFV1, NDUFV2, SDHA, SDHB, SDHC, SDHD, MT-CYB, MT-CO1, MT-CO2, MT-CO3, COX5B, COX6C, COX7C, COX10, COX11, COX15, COX17, FH
